Type: protein
Organism: Homo sapiens

Targets:
[this protein] up-regulates the activity of GCH1 by binding. PMID 16696853
[this protein] up-regulates the activity of HSP90AA1 by binding. PMID 16696853
[this protein] up-regulates the activity of HSP90AB1 by binding. PMID 16696853

Regulator: AHSA1
Identifier: O95433
Protein name: Activator of 90 kDa heat shock protein ATPase homolog 1